MNXR180046: V0006

Reaction: C00378_biomass (MNXM496869) = thiamine (MNXM730135)
Not balanced or not checked.
Compounds:
- C00378_biomass (MNXM496869; seedM:cpd29938)
- thiamine (MNXM730135; chebi:18385), C12H17N4OS, charge 1, SMILES CC1=NC=C(C[N+]2=CSC(CCO)=C2C)C(N)=N1

The same reaction in each source database:
- ModelSEED rxn31742 (V0006): Thiamin = C00378_biomass
